MNXR111391: N-acetyl-D-galactosamine 6-sulfate 6-sulfohydrolase

Reaction: G01977 + sulfate = G01945 + H2O
Not balanced or not checked.
Compounds:
- G01977 (MNXM13338; keggG:G01977)
- sulfate (MNXM58; chebi:16189), O4S, charge -2, SMILES O=S(=O)([O-])[O-]
- G01945 (MNXM148300; keggG:G01945)
- H2O (WATER; mnx:WATER), H2O, charge 0, SMILES [H]O[H]
EC numbers: 3.1.6.4 (N-acetylgalactosamine-6-sulfatase)

The same reaction in each source database:
- KEGG R07806 (N-acetyl-D-galactosamine 6-sulfate 6-sulfohydrolase): G01945 + H2O <=> G01977 + Sulfate
